A lipid-related gene of Macaca mulatta (LIPID MAPS Proteome Database).

Similarity: Belongs to the acyl-CoA dehydrogenase family.
KEGG pathways: Fatty acid degradation; Fatty acid metabolism; Metabolic pathways; Valine, leucine and isoleucine degradation
GO function: acyl-CoA dehydrogenase activity (IEA); flavin adenine dinucleotide binding (IEA)
GO component: extracellular vesicular exosome (IEA); mitochondrion (IEA)
Domains: Acyl-CoA dehydrogenase, conserved site; Acyl-CoA dehydrogenase/oxidase C-terminal; Acyl-CoA dehydrogenase/oxidase, N-terminal; Acyl-CoA dehydrogenase/oxidase, N-terminal and middle domain; Acyl-CoA oxidase/dehydrogenase, central domain

Together, these records describe ACADSB, acyl-CoA dehydrogenase, short/branched chain (Macaca mulatta).